Source: MetaCyc pathway diagram

Processes:
1. H+ + trp => tryptamine + CO2
   catalysed by: DDC (needs or is activated by PLP) (inhibited by carbidopa); L-tryptophan decarboxylase (needs or is activated by PLP) (inhibited by tryptamine); PsiD; tryptophan decarboxylase; Tdc; tryptophan decarboxylase (needs or is activated by PLP) (inhibited by D-tryptophan, p-chloromercuribenzoate, tryptamine); tryptophan decarboxylase (needs or is activated by PLP) (inhibited by hydrogen cyanide, iodoacetate, Hg2+, phenylhydrazine, borohydride); AADC
2. O2 + H2O + tryptamine => (indol-3-yl)acetaldehyde + ammonium + hydrogen peroxide
   catalysed by: MAO-A (needs or is activated by FAD [mitochondrial outer membrane]) (inhibited by clorgyline [mitochondrial outer membrane])
3. H2O + (indol-3-yl)acetaldehyde + O2 => (indol-3-yl)acetate + H+ + hydrogen peroxide
   catalysed by: indole-3-acetaldehyde oxidase / indolepyruvate decarboxylase (indolepyruvate decarboxylase subunit c, indolepyruvate decarboxylase subunit a, indolepyruvate decarboxylase subunit b); AAO1 (inhibited by potassium cyanide, iodoacetate); AAO3

This is the pathway L-tryptophan degradation VI (via tryptamine)

Identifier: PWY-3181
